Reaction: (S)-reticuline (MNXM1059) + S-adenosyl-L-homocysteine (MNXM1102167) + H(+) (MNXM1) = S-adenosyl-L-methionine (MNXM1363767) + (S)-norreticuline (MNXM1371622)
Mass and charge balanced.
Compounds:
- (S)-reticuline (MNXM1059; chebi:57873), C19H24NO4, charge 1, SMILES COC1=CC2=C(C=C1O)[C@H](CC1=CC(O)=C(OC)C=C1)[NH+](C)CC2
- S-adenosyl-L-homocysteine (MNXM1102167; chebi:57856), C14H20N6O5S, charge 0, SMILES NC1=NC=NC2=C1N=CN2[C@@H]1O[C@H](CSCC[C@H]([NH3+])C(=O)[O-])[C@@H](O)[C@H]1O
- H(+) (MNXM1; mnx:PROTON), H, charge 1, SMILES [H+]
- S-adenosyl-L-methionine (MNXM1363767; chebi:59789), C15H23N6O5S, charge 1, SMILES C[S+](CC[C@H]([NH3+])C(=O)[O-])C[C@H]1O[C@@H](N2C=NC3=C2N=CN=C3N)[C@H](O)[C@@H]1O
- (S)-norreticuline (MNXM1371622; chebi:143273), C18H22NO4, charge 1, SMILES COC1=CC2=C(C=C1O)[C@H](CC1=CC(O)=C(OC)C=C1)[NH2+]CC2

The same reaction in each source database:
- KEGG: S-Adenosyl-L-methionine + (S)-Norreticuline <=> S-Adenosyl-L-homocysteine + (S)-Reticuline
- ModelSEED: S-Adenosyl-L-methionine + (S)-Norreticuline = S-Adenosyl-homocysteine + H+ + (+)-Reticuline

Names: S-adenosyl-L-methionine:(RS)-1-benzyl-1,2,3,4-tetrahydroisoquinolie N- methyltransferase; S-Adenosyl-L-methionine:(RS)-1-benzyl-1,2,3,4-tetrahydroisoquinolie N- methyltransferase; N- methyltransferase; R05211; S-Adenosyl-L-methionine:(RS)-1-benzyl-1,2,3,4-tetrahydroisoquinolie; (RS)-1-benzyl-1,2,3,4-tetrahydroisoquinoline N-methyltransferase
EC numbers: 2.1.1.115 ((RS)-1-benzyl-1,2,3,4-tetrahydroisoquinoline N-methyltransferase)
Source identifiers: KEGG R05211, ModelSEED rxn03526
MetaNetX MNXR143552
